Organism: Streptococcus pyogenes serotype M49 (strain NZ131)

Sub-pathway: CoA from (R)-pantothenate
Step 1 of 5: Pantothenate kinase, gene coaA (Spy49_0977), UniProt B5XLR5, EC 2.7.1.33
  (R)-pantothenate + ATP = (R)-4'-phosphopantothenate + ADP + H(+) [RHEA:16373]
  Location: Cytoplasm
  Evidence for the pathway: by sequence model
Step 4 of 5: Phosphopantetheine adenylyltransferase, gene coaD (Spy49_1189c), UniProt B5XMB5, EC 2.7.7.3
  (R)-4'-phosphopantetheine + ATP + H(+) = 3'-dephospho-CoA + diphosphate [RHEA:19801]
  Cofactors: Mg(2+)
  Location: Cytoplasm
  Evidence for the pathway: by sequence model

Pathway: coenzyme A biosynthesis (cofactor biosynthesis) in Streptococcus pyogenes serotype M49 (strain NZ131).
